TTC31 (Homo sapiens): relations recorded in Comparative Toxicogenomics Database
This database curates links between chemicals and genes. Its gene-to-gene pairs are inferred by rule, often only because both genes are linked to the same chemical, so the cited papers may not show a direct effect.

TTC31 has its expression controlled by NOG [PMID 27188386].
TTC31 is affected by N(alpha)-methyl-L-tryptophan [PMID 31054353]; Selenium [PMID 19244175]; Vitamin E [PMID 19244175]; acrolein [PMID 32699268]; acrylamide [PMID 32763439]; alpha-pinene [PMID 32699268]; aristolochic acid A [PMID 33212167]; cobalt dichloride [PMID 19376846]; cyclosporin A [PMID 20106945, 25562108]; dorsomorphin [PMID 27188386]; leflunomide [PMID 28988120]; methylmercury chloride [PMID 28001369]; ozone [PMID 32699268]; paracetamol [PMID 21420995, 22230336]; urethane [PMID 28818685]; valproic acid [PMID 26272509, 27188386, 28001369]; volatile organic compound [PMID 32699268].